SynGO synapse annotation of Grik3
Organism: Rattus norvegicus
Type: Gene Ontology causal activity model
Rationale: "Figure 6. GluRs show a developmental change of expression in outer hair cells. The apical turn (a) and basal turn (b) of whole-mount rat cochleae at P8 were used." "Similar to GluK1, GluK3 is expressed in afferent terminals in the apical turn (E), but is diminished in the basal turn (F)." In outer hair cells, GluK3 (GRIK3) is expressed in the basal turn in early development but completely lost in adult (O). Based on the known transmembrane topology of the protein, the "integral component of ... membrane" term was chosen.. Experimental description: "Temporal bones of Sprague-Dawley rats (4-6 weeks old or postnatal day (P) 8) were quickly removed and fixed in 2% paraformaldehyde for 10 min at room temperature, if not otherwise specified (Grati et al., 2012). Cochlear tissues were then dissected" antibodies; PSD-93 (Alomone labs, 1:200) GluK3 (Synaptic Systems, 1:200) anti-GluK3 is a affinity-purified rabbit polyclonal antibody; the immunogen was a recombinant protein of amino acids 845-919 (C-terminus) of rat GluK3. GluK3 antibody produces a clean western blot with a single, wide band around the predicted size, using the synaptosomal fraction (P2) of rat

Annotated activities:
1. activity of Grik3 [confocal microscopy, immunodetection assay: PMID 24858010]
   occurs in: presynaptic membrane (part of cochlear hair cell ribbon synapse) [PMID 24858010]

Gene products: Grik3